3,4-Dihydroxy-L-phenylalanine <=> (-)-Salsolinol
KEGG reaction R08443

Equation
3,4-Dihydroxy-L-phenylalanine <=> (-)-Salsolinol

Compounds
  3,4-Dihydroxy-L-phenylalanine (C00355, C9H11NO4)
  (-)-Salsolinol (C09642, C10H13NO2)

Comment
  multi-step reaction
  incomplete reaction
